Spiperone
organism not stated, Comparative Toxicogenomics Database, MeSH D013134

Spiperone binds to protein:
- DRD2 (PMID 17161392)

Interactions in context:
- Spiperone binds to and results in decreased activity of ADRA1B protein (PMID 16822496)
- DRD2 protein binds to Spiperone (PMID 21484877)
- Spiperone binds to and results in decreased activity of DRD2 protein (PMID 2947255, 8558425, 9111066)
- Spiperone binds to and results in decreased activity of HTR2A protein (PMID 21414306)
